# Romurtide (JAN/INN)
KEGG drug D01722
Also called: Nopia (TN)

[Properties]
Formula: C43H78N6O13
Exact mass: 886.5627
Mol weight: 887.11

[Efficacy]
Antileukopenic, Immunomodulator

[Cross-references]
CAS: 78113-36-7
PubChem: 7848785
LigandBox: D01722
NIKKAJI: J359.236G
